Pathway figure: Anti-inflammatory and antibacterial effects of E2 in epithelial cells
Paper: Immunomodulatory Effects of 17β-Estradiol on Epithelial Cells during Bacterial Infections. Ivan Medina-Estrada, et al. J Immunol Res. 2018;2018:6098961. PMC6136541, F3
Automatic matches of the figure's words to Homo sapiens gene names (unchecked): NFKB2, IL10, IL18, IL6, TNF, MAPK14, GPER1, MAPK1, MAPK3, MAPK11, MAPK12, MAPK13, MAPK8, MAPK9, MAPK10, CRK, AIMP2, GRAP2, AHSA1, POLDIP2, EPHB2, NFKB1

Caption: Anti-inflammatory and antibacterial effects of E2 in epithelial cells. E2 mediates its effects in epithelium by binding to intracellular receptors (ERs), leading to the translocation of hormone-ER (ER phosphorylate) complexes into the nucleus where they modulate gene transcription through binding to estrogen-responsive elements (EREs) on DNA (5′GGTCAnnnTGACC-3′ consensus sequence). There is another type of ER, namely, G protein-coupled receptor 30 (GPR30), which binds E2, tamoxifen, and ICI 182780 (Fulvestrant). This receptor promotes the activation of epidermal growth factor receptor (EGFR) and mediates signaling in breast, endometrial, and thyroid cancer cells. This receptor activates signaling pathways in the cytosol and at the plasma membrane []. However, most of the molecular targets activated by GPR30 located at the plasma membrane during infections are unknown. GPR30 also has effects on the IIR associated with nongenomic responses (e.g., nitric oxide production). When cells are infected by bacteria, they trigger the activation of proinflammatory signaling pathways, mainly depending on TLRs. These pathways (described above) promote the production of proinflammatory elements []. However, E2 can modulate these pathways, influencing the IIR and decreasing the proinflammatory elements by blocking the activation of transcriptional factors, such NF-κB (canonical inflammatory pathway), ultimately resulting in the downregulation of IL-1β, IL-6, and TNF-α gene expression. In contrast, the E2-ER complex mainly induces the gene expression of AMPs, such as defensins, and promotes an anti-inflammatory environment by inducing interleukin-10 (IL-10) gene expression. Gene expression regulated by E2 depends on the concentrations of the hormone and the interaction with pathogenic bacteria. It is well known that E2 reverses the inflammatory effects (association with bacteria and proinflammatory cytokines) and promotes an anti-inflammatory environment [, , , ].
